Enzyme: coumarin 8-geranyltransferase
EC 2.5.1.138
Class: Transferases > Transferring alkyl or aryl groups, other than methyl groups > Transferring alkyl or aryl groups, other than methyl groups (only sub-subclass identified to date)
Systematic name: geranyl-diphosphate:umbelliferone 8-geranyltransferase
Also called: ClPT1

Reaction
* (1) geranyl diphosphate + umbelliferone = diphosphate + 8-geranylumbelliferone
* (2) geranyl diphosphate + esculetin = diphosphate + 8-geranylesculetin

Reactions in KEGG
* Geranyl diphosphate + Umbelliferone <=> Diphosphate + 8-Geranylumbelliferone (R11602)
* Geranyl diphosphate + Esculetin <=> Diphosphate + 8-Geranylesculetin (R11603)

Substrates
* geranyl diphosphate; umbelliferone; esculetin

Products
* diphosphate; 8-geranylumbelliferone; 8-geranylesculetin

Comment
* The enzyme, characterized from the plant Citrus limon, is specific for geranyl diphosphate as a prenyl donor. It also has low activity with the coumarins 5,7-dihydroxycoumarin and 5-methoxy-7-hydroxycoumarin.

Orthologs
* coumarin 8-geranyltransferase (ClPT1, K21587)

History
* EC 2.5.1.138 created 2017

References
* Munakata R et al. Molecular cloning and characterization of a geranyl diphosphate-specific aromatic prenyltransferase from lemon. Plant Physiol 166:80-90 (2014) PMID:25077796
